KLK5: innate immunity interactions
Curated in InnateDB. Organism: Homo sapiens.

- Cleavage reaction involving CAMP and KLK5 (cleavage; KLK5 as enzyme, CAMP as enzyme target; CAMP dna). mass spectrometry studies of complexes, skin, PMID 17012259
- KLK5 interacts with SPINK5 (physical association). surface plasmon resonance, PMID 17596512; protein array, PMID 22588119
- SPINK5 physically interacts with KLK5 (physical interaction). protein array, PMID 22588119; surface plasmon resonance, PMID 10419450